# Congenital Structural Myopathy
Organism: Homo sapiens
Source: DisGeNet, disease

Members (15):
1. ACTA1, BIN1, CCDC78, DNM2, MTM1, MTMR14, MYF6, MYH7, ORAI1, RYR1, SELENON, SPEG, STIM1, TPM2, TPM3